A biosynthetic gene cluster
Organism: Fusarium mangiferae MRC7560 (NCBI taxon 192010)
Biosynthetic class: PKS, Type I (cyclases FmPKS8)
Locus: FCQH01000014.1, positions 53237-74256. Evidence linking the locus to the compound: Knock-out studies [doi:10.1002/cbic.202200342]; Gene expression correlated with compound production [doi:10.1002/cbic.202200342]
Annotation: completeness partial, quality high, entry pending.

Genes, in cluster order
- FMAN_15225 (CVL03379.1): uncharacterized protein
- FMAN_15224 (CVL03381.1): related to sugar transport protein STP1. predicted role: transport
- FMAN_15223 (CVL03383.1): probable polyketide synthase. predicted role: biosynthetic; domain order PKS_KS(Iterative-KS) - PKS_AT - PKS_DH - cMT - PKS_KR - PKS_PP
- FMAN_15222 (CVL03384.1): related to C.carbonum toxD protein. predicted role: biosynthetic, additional; domain order PKS_ER
- FMAN_15221 (CVL03385.1): related to DltD N-terminal domain protein. predicted role: biosynthetic, additional; domains Peptidase_S9
- FMAN_15220 (CVL03388.1): uncharacterized protein
- FMAN_15219 (CVL03390.1): related to DUF521 domain protein

References: doi:10.1002/cbic.202200342

This cluster makes 7-But-15-enyl-6,8-dihydroxy-3(R)-pent-11-enylisochroman-1-one, 7-Butyl-6,8-dihydroxy-3(R)-pent-11-enylisochroman-1-one, 7-Butyl-6,8-dihydroxy-3(R)-pentylisochroman-1-one, 7-Butyl-6,8-dihydroxy-3(R)-pent-9,11-dienylisochroman-1-one (MIBiG BGC0003099).

Compounds
- 7-But-15-enyl-6,8-dihydroxy-3(R)-pent-11-enylisochroman-1-one: C18H22O4, 302.1518 Da; SMILES O=C1OC(CC2=CC(O)=C(C(O)=C12)CC=CC)CCC=CC; structure evidence: NMR [doi:10.1002/cbic.202200342]; X-ray crystallography [doi:10.1002/cbic.202200342]
- 7-Butyl-6,8-dihydroxy-3(R)-pent-11-enylisochroman-1-one: C18H24O4, 304.1675 Da; SMILES O=C1OC(CC2=CC(O)=C(C(O)=C12)CCCC)CCC=CC; structure evidence: NMR [doi:10.1002/cbic.202200342]
- 7-Butyl-6,8-dihydroxy-3(R)-pentylisochroman-1-one: C18H26O4, 306.1831 Da; SMILES CCCCCC(O1)CC2=CC(O)=C(CCCC)C(O)=C2C1=O; structure evidence: NMR [doi:10.1002/cbic.202200342]
- 7-Butyl-6,8-dihydroxy-3(R)-pent-9,11-dienylisochroman-1-one: C18H22O4, 302.1518 Da; SMILES O=C1OC(/C=C/C=C/C)CC2=CC(O)=C(CCCC)C(O)=C12; structure evidence: NMR [doi:10.1002/cbic.202200342]